Pathway: molybdopterin biosynthesis
Organism: Shewanella sp. (strain MR-4)

Class: Cofactor biosynthesis

Member: Cyclic pyranopterin monophosphate synthase, gene moaC (Shewmr4_0274), UniProt Q0HNL3, EC 4.6.1.17
  (8S)-3',8-cyclo-7,8-dihydroguanosine 5'-triphosphate = cyclic pyranopterin phosphate + diphosphate [RHEA:49580]
  Evidence for the pathway: by sequence model
